Protoporphyrin-IX biosynthesis in Escherichia coli (strain K12 / DH10B)

Class: Porphyrin-containing compound metabolism

Sub-pathway: 5-aminolevulinate from L-glutamyl-tRNA(Glu)
Step 1 of 2: Glutamyl-tRNA reductase, gene hemA (ECDH10B_1263), UniProt B1XAQ1, EC 1.2.1.70
  (S)-4-amino-5-oxopentanoate + tRNA(Glu) + NADP(+) = L-glutamyl-tRNA(Glu) + NADPH + H(+) [RHEA:12344]
  Function: Catalyzes the NADPH-dependent reduction of glutamyl-tRNA(Glu) to glutamate 1-semialdehyde (GSA).
  Evidence for the pathway: by sequence model
Step 2 of 2: Glutamate-1-semialdehyde 2,1-aminomutase, gene hemL (ECDH10B_0134), UniProt B1XD24, EC 5.4.3.8
  (S)-4-amino-5-oxopentanoate = 5-aminolevulinate [RHEA:14265]
  Cofactors: pyridoxal 5'-phosphate
  Location: Cytoplasm
  Evidence for the pathway: by sequence model

Sub-pathway: coproporphyrinogen-III from 5-aminolevulinate
Step 2 of 4: Porphobilinogen deaminase, gene hemC (ECDH10B_3996), UniProt B1XAH2, EC 2.5.1.61
  4 porphobilinogen + H2O = hydroxymethylbilane + 4 NH4(+) [RHEA:13185]
  Cofactors: dipyrromethane
  Function: Tetrapolymerization of the monopyrrole PBG into the hydroxymethylbilane pre-uroporphyrinogen in several discrete steps.
  Evidence for the pathway: by sequence model
Step 4 of 4: Uroporphyrinogen decarboxylase, gene hemE (ECDH10B_4186), UniProt B1XC00, EC 4.1.1.37
  uroporphyrinogen III + 4 H(+) = coproporphyrinogen III + 4 CO2 [RHEA:19865]
  Location: Cytoplasm
  Function: Catalyzes the decarboxylation of four acetate groups of uroporphyrinogen-III to yield coproporphyrinogen-III.
  Evidence for the pathway: by sequence model

Sub-pathway: protoporphyrinogen-IX from coproporphyrinogen-III (O2 route)
Step 1 of 1: Oxygen-dependent coproporphyrinogen-III oxidase, gene hemF (ECDH10B_2601), UniProt B1XAA7, EC 1.3.3.3
  coproporphyrinogen III + O2 + 2 H(+) = protoporphyrinogen IX + 2 CO2 + 2 H2O [RHEA:18257]
  Cofactors: Mn(2+)
  Location: Cytoplasm
  Evidence for the pathway: by sequence model
